MCO14 (SGD:S000001010)
Organism: Saccharomyces cerevisiae S288C
Type: Gene Ontology causal activity model

Annotated activities:
- MCO14 has no recorded molecular function [GO_REF:0000015]
- MCO14 has no recorded biological process [GO_REF:0000015]
Other statements:
- MCO14 (located in mitochondrion) [PMID 14562095]